Caption: Chemical changes in the rhodopsin chromophore during photoactivation. The pathway is initiated when 11-cis-retinylidene (i) absorbs a photon, leading to cis/trans isomerization. Then the Glu113 counterion of the protonated Schiff base becomes protonated, leading to the formation of Meta I rhodopsin (ii). Meta I, in turn, can convert to Meta II rhodopsin (iii), the active signaling form of rhodopsin, or, rarely, to Meta III rhodopsin (iv), a non-signaling form of rhodopsin. Both forms decay through a carbinol ammonium intermediate (v) to form a non-covalent opsin–all-trans-retinal complex (vi), which then dissociates to yield free all-trans-retinal and opsin (vii).
Paper: Chemistry of the Retinoid (Visual) Cycle. Philip D. Kiser, et al. Chem Rev. 2014 Jan 8;114(1):194-232. PMC3858459, F19
Pathway figure: Chemical changes in the rhodopsin chromophore during photoactivation
